# tRNA (mo5U34)-methyltransferase
KEGG ortholog K15257
Symbol: cmoB
EC: 2.1.1.-

[Functional classification]
KEGG Orthology (KO) > Brite Hierarchies > Protein families: genetic information processing > Transfer RNA biogenesis
Transfer RNA biogenesis > Prokaryotic type > tRNA modification factors > Methyltransferases

[Genes in model organisms]
Escherichia coli K-12 MG1655: cmoB
Pseudomonas aeruginosa PAO1: PA0774

[Cross-references]
COG: COG0500
GO: 0016300

[References]
Nasvall SJ et al. The modified wobble nucleoside uridine-5-oxyacetic acid in tRNAPro(cmo5UGG) promotes reading of all four proline codons in vivo. RNA 10:1662-73 (2004) doi:10.1261/rna.7106404
